Variant: AGRN mutation
KEGG variant 375790v1, Homo sapiens
Type: Loss of function
Gene: AGRN  agrin

Variations
mutations; OmimVar: 103320

Networks
Cytoskeleton in muscle cells (nt06539)

Diseases
Congenital myasthenic syndrome (H00770)

References
Rudell JB et al. Pathogenic effects of agrin V1727F mutation are isoform specific and decrease its expression and affinity for HSPGs and LRP4. Hum Mol Genet 28:2648-2658 (2019) PMID:30994901
